# LRRC4
Organism: Homo sapiens
Protein name: Leucine-rich repeat-containing protein 4

Ligands in cell-cell communication lists:
NTNG2 (Netrin-G2): listed by Baccin 2019 (via LIANA), CellTalkDB, Cellinker (via LIANA), ConnectomeDB2025, EMBRACE (via LIANA), LIANA consensus, LRdb, NicheNet v2, OmniPath ligrecextra, Ramilowski 2015, connectomeDB2020, iTALK; secreted ligand; inferred from the human pair; literature supported; stimulation; PMID 17973922, 21946559, 25411505, 19467332
LRRN1 (Leucine-rich repeat neuronal protein 1): listed by Cellinker (via LIANA), NicheNet v2
NETO2 (Neuropilin and tolloid-like protein 2): listed by NicheNet v2
PRSS55 (Serine protease 55): listed by NicheNet v2